AT4G22513, protease inhibitor/seed storage/LTP family protein (Arabidopsis thaliana)

Lipid-related gene in the LIPID MAPS Proteome Database (LMP009934). Gene ID 5008158. UniProt A8MQX6.

Summary: Encodes a Protease inhibitor/seed storage/LTP family protein